# 5,6,7,8-tetrahydrofolate:NADP+ oxidoreductase
KEGG reaction R00940

Equation
Tetrahydrofolate + 2 NADP+ <=> Folate + 2 NADPH + 2 H+

Compounds
  NADPH (C00005, C21H30N7O17P3)
  NADP+ (C00006, C21H29N7O17P3)
  H+ (C00080, H)
  Tetrahydrofolate (C00101, C19H23N7O6)
  Folate (C00504, C19H19N7O6)

Substrate-product pairs
  NADPH / NADP+ (RC00001)
  Tetrahydrofolate / Folate (RC00110)

Pathways
  One carbon pool by folate (map00670)
  Folate biosynthesis (map00790)
  Metabolic pathways (map01100)
  Biosynthesis of cofactors (map01240)

Enzymes
  dihydrofolate reductase (EC 1.5.1.3)

Orthologs
  dihydrofolate reductase (DHFR, folA, K00287): human DHFR, DHFR2; budding yeast DFR1; E. coli folA
  dihydrofolate reductase / thymidylate synthase (DHFR-TS, K13998): Arabidopsis THY-1, AT2G21550, THY-2
  dihydrofolate reductase (trimethoprim resistance protein) (dfrA1, dhfr, K18589)
  dihydrofolate reductase (trimethoprim resistance protein) (dfrA12, dhfr, K18590)
  dihydrofolate reductase (trimethoprim resistance protein) (dfrD, dhfr, K18591)
  dihydrofolate reductase (trimethoprim resistance protein) (dfrA10, dfr10, K19643)
  dihydrofolate reductase (trimethoprim resistance protein) (dfrA19, dfrA18, K19644)

Comment
  two-step reaction (see R00939+R02236)
  NAD+ (see R00937)
